# SLC34A1 mutation
KEGG variant 6569v1, Homo sapiens
Type: Loss of function
Gene: SLC34A1  sodium-dependent phosphate transport protein 2A isoform 1

Variations
- mutations; OmimVar: 182309

Networks
- Hormone/cytokine signaling (nt06325)

Diseases
- Nephrolithiasis/osteoporosis, hypophosphatemic (H00888)
- Fanconi renotubular syndrome (H01198)
- Hypercalcemia infantile (H01371)

References
- Prie D et al. Nephrolithiasis and osteoporosis associated with hypophosphatemia caused by mutations in the type 2a sodium-phosphate cotransporter. N Engl J Med 347:983-91 (2002) doi:10.1056/NEJMoa020028
- Magen D et al. A loss-of-function mutation in NaPi-IIa and renal Fanconi's syndrome. N Engl J Med 362:1102-9 (2010) doi:10.1056/NEJMoa0905647
- Schlingmann KP et al. Autosomal-Recessive Mutations in SLC34A1 Encoding Sodium-Phosphate Cotransporter 2A Cause Idiopathic Infantile Hypercalcemia. J Am Soc Nephrol 27:604-14 (2016) doi:10.1681/ASN.2014101025
